BioModels BIOMD0000000431: Sarma2012 - Interaction topologies of MAPK cascade (M4_K2_PSEQ)

Organism: cellular organisms
Publication: PMID 22748295
Annotated as: GO:0000165

Sarma2012 - Interaction topologies of MAPK cascade (M4_K2_PSEQ)
The paper presents the various interaction topologies between the kinases and phosphatases of MAPK cascade. They are represented as M1, M2, M3 and M4. The kinases of the cascades are MKKK, MKK and MK, and Phos1, Phos2 and Phos3 are phosphatases of the system. All three kinases in a M1 type network have specific phosphatases Phos1, Phos2 and Phos3 for the dephosphorylation process. In a M2 type system, kinases MKKK and MKK are dephosphorylated by Phos1 and MK is dephosphorylated by Phos2. The architecture of system like M3 is such that MKKK gets dephosphorylated by Phos1, whereas Phos2 dephosphorylates both MKK and MK. Finally, the MAPK cascade exhibiting more complex design of interaction such as M4 is such that MKKK and MKK are dephosphorylated by Phos1 whereas MKK and MK are dephosphorylated by Phos2. In addition, as it is plausible that the kinases can sequester their respective phosphatases by binding to them, this is considered in the design of the systems (PSEQ-sequestrated system; USEQ-Unsequestrated system). The robustness of different interaction designs of the systems is checked, considering both MichaelisMenten type kinetics (K1) and elementary mass action kinetics (K2). In the living systems, the MAPK cascade transmit both short and long duration signals where short duration signals trigger proliferation and long duration signals trigger cell differentiation. These signal variants are considered to interpret the systems behaviour. It is also tested how the robustness and signal response behaviour of K2 models are affected when K2 assumes quasi steady state (QSS). The combinations of the above variants resulted in 40 models (MODEL1204280001-MODEL1204280040). All these 40 models are available from BioModels Database .
Models that correspond to type M4 with mass-action kinetics K2, in four condition 1) USEQ [ MODEL1204280020 - M4_K2_USEQ], 2) PSEQ [ MODEL1204280024 - M4_K2_PSEQ], 3) QSS_USEQ [ MODEL1204280036 - M4_K2_QSS_USEQ] and 4) QSS_PSEQ [ MODEL1204280040 - M4_K2_QSS_PSEQ] are available from the curated branch. The remaining 36 models can be accessed from the non-curated branch.
This model [ MODEL1204280024 - M4_K2_PSEQ] correspond to type M4 with mass-action kinetics K2, in PSEQ (sequestrated ) condition. .
This model is described in the article:
Different designs of kinase-phosphatase interactions and phosphatase sequestration shapes the robustness and signal flow in the MAPK cascade.
Sarma U, Ghosh I.
BMC Syst Biol. 2012 Jul 2;6(1):82.
Abstract:
BACKGROUND: The three layer mitogen activated protein kinase (MAPK) signaling cascade exhibits different designs of interactions between its kinases and phosphatases. While the sequential interactions between the three kinases of the cascade are tightly preserved, the phosphatases of the cascade, such as MKP3 and PP2A, exhibit relatively diverse interactions with their substrate kinases. Additionally, the kinases of the MAPK cascade can also sequester their phosphatases. Thus, each topologically distinct interaction design of kinases and phosphatases could exhibit unique signal processing characteristics, and the presence of phosphatase sequestration may lead to further fine tuning of the propagated signal.
RESULTS: We have built four models of the MAPK cascade, each model with identical kinase-kinase interactions but unique kinases-phosphatases interactions. Our simulations unravelled that MAPK cascade's robustness to external perturbations is a function of nature of interaction between its kinases and phosphatases. The cascade's output robustness was enhanced when phosphatases were sequestrated by their target kinases. We uncovered a novel implicit/hidden negative feedback loop from the phosphatase MKP3 to its upstream kinase Raf-1, in a cascade resembling the B cell MAPK cascade. Notably, strength of the feedback loop was reciprocal to the strength of phosphatases' sequestration and stronger sequestration abolished the feedback loop completely. An experimental method to verify the presence of the feedback loop is also proposed. We further showed, when the models were activated by transient signal, memory (total time taken by the cascade output to reach its unstimulated level after removal of signal) of a cascade was determined by the specific designs of interaction among its kinases and phosphatases.
CONCLUSIONS: Differences in interaction designs among the kinases and phosphatases can differentially shape the robustness and signal response behaviour of the MAPK cascade and phosphatase sequestration dramatically enhances the robustness to perturbations in each of the cascade. An implicit negative feedback loop was uncovered from our analysis and we found that strength of the negative feedback loop is reciprocally related to the strength of phosphatase sequestration. Duration of output phosphorylation in response to a transient signal was also found to be determined by the individual cascade's kinase-phosphatase interaction design.

Compartments: compartment (size 1) GO:0005623

Species
- MK: symbol species_1; initial 1200; UniProt P27361 MAPK3
- MKK-PP: symbol species_2; initial 0; UniProt Q02750 MAP2K1; KEGG C00562
- MK_MKK-PP: symbol species_3; initial 0; UniProt P27361 MAPK3; KEGG C00562
- MK-P: symbol species_4; initial 0; UniProt P27361 MAPK3; KEGG C00562
- MK-P_MKK-PP: symbol species_5; initial 0; UniProt P27361 MAPK3; UniProt Q02750 MAP2K1; KEGG C00562
- MK-PP: symbol species_6; initial 0; UniProt P27361 MAPK3; KEGG C00562
- MKK: symbol species_7; initial 1200; UniProt Q02750 MAP2K1
- MKKK-P: symbol species_8; initial 0; UniProt P04049 RAF1; KEGG C00562
- MKK_MKKK-P: symbol species_9; initial 0; UniProt P04049 RAF1; UniProt Q02750 MAP2K1; KEGG C00562
- MKK-P: symbol species_10; initial 0; UniProt Q02750 MAP2K1; KEGG C00562
- MKK-P_MKKK-P: symbol species_11; initial 0; UniProt P04049 RAF1; UniProt Q02750 MAP2K1; KEGG C00562
- MKK-PP_P2: symbol species_12; initial 0; UniProt Q02750 MAP2K1; UniProt P51452 DUSP3; KEGG C00562
- P2: symbol species_13; initial 200; UniProt P51452 DUSP3
- MKK-P_P2: symbol species_14; initial 0; UniProt Q02750 MAP2K1; UniProt P51452 DUSP3; KEGG C00562
- MKK_P2: symbol species_15; initial 0; UniProt Q02750 MAP2K1; UniProt P51452 DUSP3
- MKKK: symbol species_16; initial 300; UniProt P04049 RAF1
- MKKK_Sig: symbol species_17; initial 0; UniProt P04049 RAF1; UniProt P61225 RAP2B
- Sig: symbol species_18; initial 10; UniProt P61225 RAP2B
- MKKK-P_P1: symbol species_19; initial 0; UniProt P04049 RAF1; UniProt P51452 DUSP3; KEGG C00562
- P1: symbol species_20; initial 100; UniProt P51452 DUSP3
- MK-PP_P2: symbol species_21; initial 0; UniProt P27361 MAPK3; UniProt P51452 DUSP3; KEGG C00562
- MK-P_P2: symbol species_22; initial 0; UniProt P27361 MAPK3; UniProt P51452 DUSP3; KEGG C00562
- MK_P2: symbol species_23; initial 0; UniProt P27361 MAPK3; UniProt P51452 DUSP3
- MKK-PP_P1: symbol species_24; initial 0; UniProt Q02750 MAP2K1; UniProt P51452 DUSP3; KEGG C00562
- MKK-P_P1: symbol species_25; initial 0; UniProt Q02750 MAP2K1; UniProt P51452 DUSP3; KEGG C00562
- MKK_P1: symbol species_26; initial 0; UniProt Q02750 MAP2K1; UniProt P51452 DUSP3
- MKKK_P1: symbol species_27; initial 0; UniProt P04049 RAF1; UniProt P51452 DUSP3

Reactions
1. 15: MK + MKK-PP <=> MK_MKK-PP
   modifiers: MK, MKK-PP, MK_MKK-PP
   rate = compartment_1 * (k1 * species_1 * species_2 - k2 * species_3)
   with k1 = 0.02, k2 = 1
   GO:0006461
2. 16: MK_MKK-PP => MK-P + MKK-PP
   modifier: MK_MKK-PP
   rate = compartment_1 * k1 * species_3
   with k1 = 0.01
   GO:0043241, GO:0016310
3. 17: MK-P + MKK-PP <=> MK-P_MKK-PP
   modifiers: MK-P, MKK-PP, MK-P_MKK-PP
   rate = compartment_1 * (k1 * species_4 * species_2 - k2 * species_5)
   with k1 = 0.032, k2 = 1
   GO:0006461
4. 18: MK-P_MKK-PP => MK-PP + MKK-PP
   modifier: MK-P_MKK-PP
   rate = compartment_1 * k1 * species_5
   with k1 = 15
   GO:0043241, GO:0016310
5. 19: MK-PP + P2 <=> MK-PP_P2
   modifiers: MK-PP, P2, MK-PP_P2
   rate = compartment_1 * (k1 * species_6 * species_13 - k2 * species_21)
   with k1 = 0.045, k2 = 1
   GO:0006461
6. 20: MK-PP_P2 => MK-P + P2
   modifier: MK-PP_P2
   rate = compartment_1 * k1 * species_21
   with k1 = 0.092
   GO:0043241, GO:0016311
7. 21: MK-P + P2 <=> MK-P_P2
   modifiers: MK-P, P2, MK-P_P2
   rate = compartment_1 * (k1 * species_4 * species_13 - k2 * species_22)
   with k1 = 0.01, k2 = 1
   GO:0006461
8. 22: MK-P_P2 => MK_P2
   modifier: MK-P_P2
   rate = compartment_1 * k1 * species_22
   with k1 = 0.5
   GO:0016311
9. 23: MK_P2 <=> MK + P2
   modifiers: MK_P2, MK, P2
   rate = compartment_1 * (k1 * species_23 - k2 * species_1 * species_13)
   with k1 = 0.086, k2 = 0.005
   GO:0043241
10. 6: MKK + MKKK-P <=> MKK_MKKK-P
   modifiers: MKK, MKKK-P, MKK_MKKK-P
   rate = compartment_1 * (k1 * species_7 * species_8 - k2 * species_9)
   with k1 = 0.02, k2 = 1
   GO:0006461
11. 7: MKK_MKKK-P => MKK-P + MKKK-P
   modifier: MKK_MKKK-P
   rate = compartment_1 * k1 * species_9
   with k1 = 0.01
   GO:0043241, GO:0016310
12. 8: MKK-P + MKKK-P <=> MKK-P_MKKK-P
   modifiers: MKK-P, MKKK-P, MKK-P_MKKK-P
   rate = compartment_1 * (k1 * species_10 * species_8 - k2 * species_11)
   with k1 = 0.032, k2 = 1
   GO:0006461
13. 9: MKK-P_MKKK-P => MKK-PP + MKKK-P
   modifier: MKK-P_MKKK-P
   rate = compartment_1 * k1 * species_11
   with k1 = 15
   GO:0016310, GO:0043241
14. 10_P2: MKK-PP + P2 <=> MKK-PP_P2
   modifiers: MKK-PP, P2, MKK-PP_P2
   rate = compartment_1 * (k1 * species_2 * species_13 - k2 * species_12)
   with k1 = 0.045, k2 = 1
   GO:0006461
15. 11_P2: MKK-PP_P2 => MKK-P + P2
   modifier: MKK-PP_P2
   rate = compartment_1 * k1 * species_12
   with k1 = 0.092
   GO:0016311, GO:0043241
16. 12_P2: MKK-P + P2 <=> MKK-P_P2
   modifiers: MKK-P, P2, MKK-P_P2
   rate = compartment_1 * (k1 * species_10 * species_13 - k2 * species_14)
   with k1 = 0.01, k2 = 1
   GO:0006461
17. 13_P2: MKK-P_P2 => MKK_P2
   modifier: MKK-P_P2
   rate = compartment_1 * k1 * species_14
   with k1 = 0.5
   GO:0043241, GO:0016311
18. 14_P2: MKK_P2 <=> MKK + P2
   modifiers: MKK_P2, MKK, P2
   rate = compartment_1 * (k1 * species_15 - k2 * species_7 * species_13)
   with k1 = 0.086, k2 = 0.005
   GO:0043241
19. 1: MKKK + Sig <=> MKKK_Sig
   modifiers: MKKK, Sig, MKKK_Sig
   rate = compartment_1 * (k1 * species_16 * species_18 - k2 * species_17)
   with k1 = 0.02, k2 = 1
   GO:0006461
20. 2: MKKK_Sig => MKKK-P + Sig
   modifier: MKKK_Sig
   rate = compartment_1 * k1 * species_17
   with k1 = 1
   GO:0016310, GO:0043241
21. 3: MKKK-P + P1 <=> MKKK-P_P1
   modifiers: MKKK-P, P1, MKKK-P_P1
   rate = compartment_1 * (k1 * species_8 * species_20 - k2 * species_19)
   with k1 = 0.02, k2 = 1
   GO:0006461
22. 4: MKKK-P_P1 => MKKK_P1
   modifier: MKKK-P_P1
   rate = compartment_1 * k1 * species_19
   with k1 = 0.5
   GO:0016311
23. 10_P1: MKK-PP + P1 <=> MKK-PP_P1
   modifiers: MKK-PP, P1, MKK-PP_P1
   rate = compartment_1 * (k1 * species_2 * species_20 - k2 * species_24)
   with k1 = 0.045, k2 = 1
   GO:0006461
24. 11_P1: MKK-PP_P1 => MKK-P + P1
   modifier: MKK-PP_P1
   rate = compartment_1 * k1 * species_24
   with k1 = 0.092
   GO:0016311, GO:0043241
25. 12_P1: MKK-P + P1 <=> MKK-P_P1
   modifiers: MKK-P, P1, MKK-P_P1
   rate = compartment_1 * (k1 * species_10 * species_20 - k2 * species_25)
   with k1 = 0.01, k2 = 1
   GO:0006461
26. 13_P1: MKK-P_P1 => MKK_P1
   modifier: MKK-P_P1
   rate = compartment_1 * k1 * species_25
   with k1 = 0.5
   GO:0016311
27. 14_P1: MKK_P1 <=> MKK + P1
   modifiers: MKK_P1, MKK, P1
   rate = compartment_1 * (k1 * species_26 - k2 * species_7 * species_20)
   with k1 = 0.086, k2 = 0.005
   GO:0043241
28. 5: MKKK_P1 <=> MKKK + P1
   modifiers: MKKK_P1, MKKK, P1
   rate = compartment_1 * (k1 * species_27 - k2 * species_16 * species_20)
   with k1 = 0.086, k2 = 0.005
   GO:0043241

Parameters
parameter_1 (quantity_1) = 0